Category: MACULAR DEGENERATION, AGE-RELATED, REDUCED RISK OF
Organism: Homo sapiens
Source: DisGeNet, disease

Members (2):
1. C2, CFB